A KEGG ortholog group

Diseases:
Retinitis pigmentosa (H00527)

Functional classification:
KEGG Orthology (KO) > Brite Hierarchies > Protein families: signaling and cellular processes > Cilium and associated proteins
KEGG Orthology (KO) > Brite Hierarchies > Protein families: signaling and cellular processes > G protein-coupled receptors
Cilium and associated proteins > Primary cilia and associated proteins > Other primary cilia associated proteins
G protein-coupled receptors > Rhodopsin family > Vision > Opsin

This ortholog is retinal G protein coupled receptor.
KEGG ortholog K04254
Symbol: RGR

Genes in model organisms:
Homo sapiens (human): RGR
Mus musculus (house mouse): Rgr
Rattus norvegicus (rat): Rgr
Danio rerio (zebrafish): rgra, rgrb

Cross-references:
GO: 0008020

References:
Shen D et al. A human opsin-related gene that encodes a retinaldehyde-binding protein. Biochemistry 33:13117-25 (1994) PMID:7947717
